Left side:
- 3-O-{beta-D-Xyl-(1->3)-[beta-D-Gal-(1->2)]-beta-D-GlcA}-quillate [3-O-(β-D-Xyl-(1→3)-[β-D-Gal-(1→2)]-β-D-GlcA)-quillate]: CHEBI:234161; formula C47H70O20, charge -2; SMILES CC1(C)CC[C@]2(C(=O)[O-])[C@H](O)C[C@]3(C)C(=CC[C@@H]4[C@@]5(C)CC[C@H](O[C@@H]6O[C@H](C(=O)[O-])[C@@H](O)[C@H](O[C@@H]7OC[C@@H](O)[C@H](O)[C@H]7O)[C@H]6O[C@@H]6O[C@H](CO)[C@H](O)[C@H](O)[C@H]6O)[C@@](C)(C=O)[C@@H]5CC[C@]43C)[C@@H]2C1
- UDP-4-dehydro-6-deoxy-alpha-D-glucose [UDP-4-dehydro-6-deoxy-α-D-glucose(2−)]: CHEBI:85329; formula C15H20N2O16P2, charge -2; SMILES C[C@H]1O[C@H](OP(=O)([O-])OP(=O)([O-])OC[C@H]2O[C@@H](n3ccc(=O)[nH]c3=O)[C@H](O)[C@@H]2O)[C@H](O)[C@@H](O)C1=O
Right side:
- 3-O-{beta-D-Xyl-(1->3)-[beta-D-Gal-(1->2)]-beta-D-GlcA}-quillaic acid 4-dehydro-6-deoxy-beta-D-Glc ester [3-O-{β-D-Xyl-(1→3)-[β-D-Gal-(1→2)]-β-D-GlcA}-quillaic acid 4-dehydro-6-deoxy-β-D-Glc ester(1−)]: CHEBI:234191; formula C53H79O24, charge -1; SMILES C[C@H]1O[C@@H](OC(=O)[C@]23CCC(C)(C)C[C@H]2C2=CC[C@@H]4[C@@]5(C)CC[C@H](O[C@@H]6O[C@H](C(=O)[O-])[C@@H](O)[C@H](O[C@@H]7OC[C@@H](O)[C@H](O)[C@H]7O)[C@H]6O[C@@H]6O[C@H](CO)[C@H](O)[C@H](O)[C@H]6O)[C@@](C)(C=O)[C@@H]5CC[C@@]4(C)[C@]2(C)C[C@H]3O)[C@H](O)[C@@H](O)C1=O
- UDP [UDP(3−)]: CHEBI:58223; formula C9H11N2O12P2, charge -3; SMILES O=c1ccn([C@@H]2O[C@H](COP(=O)([O-])OP(=O)([O-])[O-])[C@@H](O)[C@H]2O)c(=O)[nH]1
Reaction SMILES (left to right): [H][C@]12CC=C3[C@]4([H])CC(C)(C)CC[C@]4(C(=O)[O-])[C@H](O)C[C@@]3(C)[C@]1(C)CC[C@]1([H])[C@]2(C)CC[C@H](O[C@@H]2O[C@H](C(=O)[O-])[C@@H](O)[C@H](O[C@@H]3OC[C@@H](O)[C@H](O)[C@H]3O)[C@H]2O[C@@H]2O[C@H](CO)[C@H](O)[C@H](O)[C@H]2O)[C@@]1(C)C=O.C[C@H]1O[C@H](OP(=O)([O-])OP(=O)([O-])OC[C@H]2O[C@@H](N3C=CC(=O)NC3=O)[C@H](O)[C@@H]2O)[C@H](O)[C@@H](O)C1=O>>[H][C@]12CC=C3[C@]4([H])CC(C)(C)CC[C@]4(C(=O)O[C@@H]4O[C@H](C)C(=O)[C@H](O)[C@H]4O)[C@H](O)C[C@@]3(C)[C@]1(C)CC[C@]1([H])[C@]2(C)CC[C@H](O[C@@H]2O[C@H](C(=O)[O-])[C@@H](O)[C@H](O[C@@H]3OC[C@@H](O)[C@H](O)[C@H]3O)[C@H]2O[C@@H]2O[C@H](CO)[C@H](O)[C@H](O)[C@H]2O)[C@@]1(C)C=O.O=C1C=CN([C@@H]2O[C@H](COP(=O)([O-])OP(=O)([O-])[O-])[C@@H](O)[C@H]2O)C(=O)N1
Status: approved, chemically balanced.

Enzymes curated in Swiss-Prot (1 proteins, 1 organisms):
- Saponaria officinalis (Common soapwort) (Lychnis saponaria): UGT74CD1, UDP-glucosyl transferase 74CD1 (A0AAW1M2U7; physiological direction left-to-right; experimental; PMID:39043959)

Literature: PMID:36952412, PMID:39043959

These participants make up RHEA:85043: 3-O-{beta-D-Xyl-(1->3)-[beta-D-Gal-(1->2)]-beta-D-GlcA}-quillate + UDP-4-dehydro-6-deoxy-alpha-D-glucose = 3-O-{beta-D-Xyl-(1->3)-[beta-D-Gal-(1->2)]-beta-D-GlcA}-quillaic acid 4-dehydro-6-deoxy-beta-D-Glc ester + UDP
